Possible Homo sapiens genes, matched automatically to the figure's text: ATN1, NFKB1, IL1A, IL1B, CXCL8, IL18, SGSM3, CASP1, CASP2, CASP4, CASP5, CASP6, CASP8, CASP9, CASP10, CASP12, CASP14, CASP3, CASP7, ACTA1, ACTA2, ACTB, ACTC1, ACTG1, ACTG2, TRBV20OR9-2, TRA, TRB, TRD, TRG, HLA-C, CD4

Caption: Simplified scheme of Shigella spp. and EIEC enteroinvasion: (I) Bacterial internalization causing NOD activation and NF-κB signaling pathway upregulation resulting in IL-8 secretion. Neutrophil migration and activation cause the degradation of tight junctions (occludins and claudins), which potentiate bacterial infiltration of submucosal tissue. (II) Internalization of bacterial cells into M cells and their transcytosis to macrophages located downstream. Fusion of lysosome with endosome is inhibited, the bacterium escapes from the endosome to the cytosol, and virulence factor IpaB promotes apoptosis of macrophages. (III) Shigella/EIEC, after escaping from the macrophage, invades the enterocyte via T3SS and its effectors (e.g., IpaA-C). Then, the bacterium induces phagosome lysis and translocates into the cytosol, and the IcsA protein induces the formation of F-actin polymer (actin tail). The pathogen migrates to the surrounding enterocytes. Elements common to other pathogens can be found in the scheme: L. monocytogenes ((III) formation of actin tail), Salmonella and Yersinia ((I–III) the difference is that these pathogens do not polymerize F-actin and stay in primary formed vacuoles inside phagocytes or enterocytes—lack of phagosome escape). Abbreviations: CD4—cluster of differentiation 4; IcsA—Intracellular chromosome-mediated spreading Actin-based motility protein; IL—interleukin; INF-γ—interferon gamma; IpaA-D, IpgB1/2—invasiveness factors of Shigella/EIEC; Mφ—macrophage; MHC II—Major Histocompatibility Complex class II; NF-κB—nuclear factor κB; NK cell—natural killer type cell; NOD—nucleotide-binding oligomerization domain-like receptors; TCR—T-cell receptor; T3SS—type 3 secretory system; VirA—Virulence-associated protein A
Paper: Can Nature Overcome Invasive Gastrointestinal Infections?. Anna Duda-Madej, et al. Int J Mol Sci. 2025 Jun;26(12). PMC12192637, F3
Pathway figure: Simplified scheme of Shigella spp
